A KEGG ortholog group

[Functional classification]
KEGG Orthology (KO) > Brite Hierarchies > Protein families: metabolism > Peptidases and inhibitors
KEGG Orthology (KO) > Brite Hierarchies > Protein families: signaling and cellular processes > Exosome
KEGG Orthology (KO) > Brite Hierarchies > Protein families: signaling and cellular processes > Glycosylphosphatidylinositol (GPI)-anchored proteins
Enzymes > 3. Hydrolases > 3.4  Acting on peptide bonds (peptidases) > 3.4.13  Dipeptidases > 3.4.13.19  this ortholog
Peptidases and inhibitors > Metallo peptidases > Family M19: membrane dipeptidase family
Exosome > Exosomal proteins > Proteins found in most exosomes
Glycosylphosphatidylinositol (GPI)-anchored proteins > Enzymes

Name of this ortholog: membrane dipeptidase
KEGG ortholog K01273
Symbol: DPEP
EC: 3.4.13.19

[Genes in model organisms]
Homo sapiens (human): DPEP1, DPEP2, DPEP3
Mus musculus (house mouse): Dpep1, Dpep2, Dpep3
Drosophila melanogaster (fruit fly): CG42750, CG44837, CG6154
Rattus norvegicus (rat): Dpep2, Dpep3, Dpep1
Danio rerio (zebrafish): dpep2, dpep1
Schizosaccharomyces pombe (fission yeast): dpe2, dpe1
Pseudomonas aeruginosa PAO1: PA5396

[References]
Zhang G et al. DPEP1 inhibits tumor cell invasiveness, enhances chemosensitivity and predicts clinical outcome in pancreatic ductal adenocarcinoma. PLoS One 7:e31507 (2012) doi:10.1371/journal.pone.0031507
Habib GM et al. Identification of two additional members of the membrane-bound dipeptidase family. FASEB J 17:1313-5 (2003) doi:10.1096/fj.02-0899fje
